Reaction: Chromatin + Receptor Binding Factor 1 + Progesterone Receptor <-> Receptor-ligand complex (SABIO-RK)

Gallus gallus: enzyme, PGR (P07812), ATP5I (Q9YH14). Source: Characterization of a purified chromatin acceptor protein (receptor binding factor 1) for the avian oviduct progesterone receptor (PMID 2021645).
  - Receptor Binding Factor 1 + Progesterone Receptor + Chromatin => Receptor-ligand complex; tissue oviduct